Cyclopentanol degradation in Comamonas sp. (strain NCIMB 9872)

Class: Alcohol metabolism

Sub-pathway: 5-valerolactone from cyclopentanol
Step 1 of 2: Cyclopentanol dehydrogenase, gene cpnA, UniProt Q8GAV9, EC 1.1.1.163, 1.1.1.245
  cyclopentanol + NAD(+) = cyclopentanone + NADH + H(+) [RHEA:11728] PMID:12406764
  cyclohexanol + NAD(+) = cyclohexanone + NADH + H(+) [RHEA:10044] PMID:12406764
Step 2 of 2: Cyclopentanone 1,2-monooxygenase, gene cpnB, UniProt Q8GAW0, EC 1.14.13.16
  cyclopentanone + NADPH + O2 + H(+) = 5-valerolactone + NADP(+) + H2O [RHEA:15737] PMID:12406764, PMID:24903773
  Cofactors: FAD
  Function: Catalyzes a Baeyer-Villiger oxidation reaction, i.e. the insertion of an oxygen atom into a carbon-carbon bond adjacent to a carbonyl, which converts ketones to esters or lactones using NADPH as an electron donor. Converts cyclopentanone to 5-valerolactone, a step in the degradation pathway of cyclopentanol. Besides cycloalkanones, can also act on methylated and other alkylated cycloalkanones, and on methylated cycloalkenones, with high enantioselectivity in some cases. Cannot use NADH instead of NADPH.
  Evidence for the pathway: experimental (PMID:12406764)
